Sphingolipid metabolism
Reduced ceramide synthase 2 activity causes progressive myoclonic epilepsy. Mai-Britt Mosbech, et al. Ann Clin Transl Neurol. 2014 Feb;1(2):88-98. PMC4212479, Figure 1

Overview of sphingolipid metabolism. Ceramide is at the central hub of sphingolipid metabolism and is synthesized de novo from serine and palmitoyl-CoA. In the third step of this four-step process, ceramide synthases acylate dihydro-sphingosine (dHSphingosine) to form dihydro-ceramide (dHCeramide). Six mammalian ceramide synthases (CERS1-6) (shown in red) have been identified and each of these utilizes a unique subset of acyl-CoAs (indicated beneath each CERS). Once formed, ceramide can be metabolized in five different ways: (1) Ceramide can be phosphorylated by ceramide kinase (CERK). (2) Ceramide can be glycosylated by galactosylceramide (GalCer) synthase producing GalCer which can be further metabolized into sulfatides. (3) Attachment of phosphocholine to ceramide yields sphingomyelin (SM) in a reaction catalyzed by SM synthase (SMS). (4) Glycosylation of ceramide by glucosylceramide (GlcCer) synthase followed by galactosyltransferase I (GalTI) produces GlcCer and lactosylceramide (LacCer), respectively. LacCer constitute the foundation for the synthesis of more complex glycosphingolipids including gangliosides GM1 and GM3. (5) Ceramide can be degraded to sphingosine, which in turn can be phosphorylated to sphingosine 1-phosphate (sphingosine1P) and further degraded into hexadecanal and ethanolamine 1-phosphate (ethanolamine1P). The last step is the only known exit route from the sphingolipid pathway. SPT, serine palmitoyltransferase; 3KSR, 3-ketosphinganine reductase; DES, dihydroceramide desaturase; CPP, ceramide phosphatase; CBS, cerebrosidase; ASA, arylsulfatase A; CST, cerebroside sulfotransferase; SMase, sphingomyelinase; SK, sphingosine kinase; SPP, sphingosine phosphate phosphatase; SPL, sphingosine1P lyase.

Possible Homo sapiens genes, matched automatically to the figure's text: CERS2, CERS3, CERS4, CERS5, DES, CPP, CERK, CBS, SMS
